MNXR201265: reaction in the MetaNetX namespace

Reaction: (-)-delta-cadinol + diphosphate = (2E,6E)-farnesyl diphosphate + H2O
Mass and charge balanced.
Compounds:
- (-)-delta-cadinol (MNXM1119346; chebi:156223), C15H26O, charge 0, SMILES CC1=C[C@H]2[C@H](C(C)C)CC[C@@](C)(O)[C@H]2CC1
- diphosphate (MNXM11; chebi:33019), HO7P2, charge -3, SMILES [H]OP(=O)([O-])OP(=O)([O-])[O-]
- (2E,6E)-farnesyl diphosphate (MNXM1363833; chebi:175763), C15H25O7P2, charge -3, SMILES CC(C)=CCC/C(C)=C/CC/C(C)=C/COP(=O)([O-])OP(=O)([O-])[O-]
- H2O (WATER; mnx:WATER), H2O, charge 0, SMILES [H]O[H]

The same reaction in each source database:
- Rhea 69448: (2E,6E)-farnesyl diphosphate + H2O = (-)-delta-cadinol + diphosphate
